N-(3-hydroxybutan-2-yl)acetamide (cpd33807) in ModelSEED biochemistry

formula C6H13NO2, charge 0, mass 131.174; SMILES CC(=O)NC(C)C(C)O; InChIKey ZCGNIFXXTKDQRT-UHFFFAOYSA-N

MetaCyc CPD-15904

Consumed in:
- NADP + N-(3-hydroxybutan-2-yl)acetamide <=> NADPH + H+ + N-(3-oxobutan-2-yl)acetamide (rxn40918)
- H2O + N-(3-hydroxybutan-2-yl)acetamide <=> Acetate + 3-amino-2-butanol (rxn47345)